LexA regulon
Pseudomonas fluorescens Pf-5, RegPrecise 3

Biological process: SOS response
Effector: DNA damage
Regulator family: LexA
Regulator locus tag: PFL_1949
Regulog: LexA - Pseudomonadaceae
Regulator type: Transcription factor
Regulation mode: repressor
Size: 18 genes in 12 operons
Method: comparative genomics reconstruction; positions are relative to the first gene's start codon

Regulated operons:
Operon dinG
  Site: ACTGAAAATTTATCCAGC at -39 (score 5.2)
  dinG (PFL_1279): ATP-dependent helicase DinG/Rad3
Operon yebG
  Site: CCTGTATATAGATACAGT at -111 (score 5.3)
  yebG (PFL_0975): SOS regulon DNA damage-inducible protein
Operon umuD-umuC
  Site: ACTGTATTTTTGTACAGT at -9 (score 5.2)
  umuD (PFL_4691): DNA polymerase V, subunit UmuD
  umuC (PFL_4692): DNA polymerase V, subunit UmuC
Operon recA-recX
  Site: ACTGGCTACTTATACAGG at -57 (score 4.8)
  recA (PFL_1231): Recombinase A
  recX (PFL_1232): Regulatory protein RecX
Operon PF04055
  Site: ACTGTATGTGCATACAGT at -32 (score 5.5)
  PF04055 (PFL_0057): DNA repair photolyase
Operon PFL_4225-PA0922
  Site: ACTGTATGCATATACAGC at -35 (score 5.8)
  PFL_4225: Hypothetical protein, putative peptidase
  PA0922 (PFL_4224): Predicted replication protein
Operon PF07867
  Site: ACTGTATGCACGTACAGC at -5 (score 5.3)
  PF07867 (PFL_2098): Conserved hypothetical protein
Operon PF08774-COG1199
  Site: TCTGTATGCATAACCAGT at -37 (score 5.4)
  PF08774 (PFL_3199): Hypothetical protein, restriction endonuclease-like VRR-NUC domain
  COG1199 (PFL_3198): Rad3-related DNA helicases
Operon lexA-sulA
  Sites: ACTGTATATAATCCCAGT at -46 (score 5.5); ACTGTATAAAAAGACAGA at -27 (score 5.7)
  lexA (PFL_1949): SOS-response repressor and protease LexA (EC 3.4.21.88)
  sulA (PFL_1948): Cell division inhibitor sulA
Operon recN
  Site: ACTGTATAAATAACCAGA at -41 (score 5.9)
  recN (PFL_0825): DNA repair protein RecN
Operon PSEEN2356-PSEEN2355
  Site: ACTGTATATAAAAACAGT at -32 (score 6)
  PSEEN2356 (PFL_2524): Radical SAM domain protein
  PSEEN2355 (PFL_2525): Domain often clustered or fused with uracil-DNA glycosylase
Operon PF07130
  Site: CCTGTATATAGATACAGT at -111 (score 5.3)
  PF07130 (PFL_0975): Conserved hypothetical protein
